MNXR142036: 4-Carboxy-2-oxo-3-hexenedioate delta2,delta4-2-oxo,delta3-isomerase

Reaction: 4-Carboxy-2-hydroxyhexa-2,4-dienedioate (MNXM1365052) = (3Z)-2-oxo-4-carboxy-3-hexenedioate (MNXM722850)
Mass and charge balanced.
Compounds:
- 4-Carboxy-2-hydroxyhexa-2,4-dienedioate (MNXM1365052; seedM:cpd02717), C7H3O7, charge -3, SMILES O=C([O-])/C=C(/CC(=O)C(=O)[O-])C(=O)[O-]
- (3Z)-2-oxo-4-carboxy-3-hexenedioate (MNXM722850; chebi:142690), C7H3O7, charge -3, SMILES O=C([O-])C/C(=C/C(=O)C(=O)[O-])C(=O)[O-]
EC numbers: 5.3.3.10 (5-carboxymethyl-2-hydroxymuconate Delta-isomerase)

The same reaction in each source database:
- ModelSEED rxn03092 (4-Carboxy-2-oxo-3-hexenedioate delta2,delta4-2-oxo,delta3-isomerase; R04482): 4-Carboxy-2-oxo-3-hexenedioate = 4-Carboxy-2-hydroxyhexa-2,4-dienedioate
